MNXR166236: long-chain-alcohol oxidase

Reaction: a long-chain primary fatty alcohol (MNXM1107910) + O2 (MNXM735438) = a long-chain fatty aldehyde (MNXM726974) + H2O2 (MNXM732620)
Not balanced or not checked.
Compounds:
- a long-chain primary fatty alcohol (MNXM1107910; chebi:77396), CH3O*, charge 0, SMILES [*]CO
- O2 (MNXM735438; chebi:15379), O2, charge 0, SMILES O=O
- a long-chain fatty aldehyde (MNXM726974; chebi:17176), CHO*, charge 0, SMILES [*]C=O
- H2O2 (MNXM732620; chebi:16240), H2O2, charge 0, SMILES [H]OO[H]
EC numbers: 1.1.3.20 (long-chain-alcohol oxidase)

The same reaction in each source database:
- Rhea 22756: a long-chain primary fatty alcohol + O2 = a long-chain fatty aldehyde + H2O2
